MNXR163929: reaction in the MetaNetX namespace

Reaction: (31R)-8-ethyl-71,71-dihydroxy-12-methylbacteriochlorophyllide c (MNXM1096778) + 5'-deoxyadenosine (MNXM1103313) + H(+) (MNXM1) + L-methionine (MNXM738804) = S-adenosyl-L-methionine (MNXM1363767) + (31R)-8-ethyl-71-12-methylbacteriochlorophyllide c (MNXM163624) + H2O (WATER)
Mass and charge balanced.

The same reaction in each source database:
- MetaCyc RXN-18418: S-adenosyl-L-methionine + (31R)-8-ethyl-71-12-methylbacteriochlorophyllide c + H2O => (31R)-8-ethyl-71,71-dihydroxy-12-methylbacteriochlorophyllide c + 5'-deoxyadenosine + L-methionine + H+
